A KEGG ortholog group

Pathways
* Cholesterol metabolism (map04979)

Diseases
* Hyperalphalipoproteinemia (H01199)

Functional classification
* KEGG Orthology (KO) > Brite Hierarchies > Protein families: signaling and cellular processes > Transporters
* KEGG Orthology (KO) > Brite Hierarchies > Protein families: signaling and cellular processes > Exosome
* Transporters > Other transporters > Pores ion channels
* Exosome > Exosomal proteins > Exosomal proteins of other body fluids (saliva and urine)

This ortholog is cholesteryl ester transfer protein.
KEGG ortholog K16835
Symbol: CETP

Genes in model organisms
* Homo sapiens (human): CETP
* Danio rerio (zebrafish): cetp

Cross-references
* GO: 0120020
* TC: 1.C.40.1.3 1.C.40.1.8

References
* Agellon LB et al. Organization of the human cholesteryl ester transfer protein gene. Biochemistry 29:1372-6 (1990) PMID:2334701
